Caption: Spinal cord-induced MM was treated with PKA pathway signaling modulators and observed for defects in tubule morphogenesis. (A) Activation of PKA by stimulation of cAMP production (forskolin) or by adding cAMP analogues (dibutyryl-cAMP) prevented tubular morphogenesis. Activation of PKA-1 (8-PIP-cAMP and 8-HA-cAMPS) and Epac (8-CPT-2-O-Me-cAMP) did not inhibit tubulogenesis while activation of PKA-2 (6-MBC-cAMP and Sp-5,6-DCl-cBIMPS) prevented tubule formation. Inhibition of PKA with the Walsh PKA inhibitory peptide, 14–22 stimulated tubulogenesis. (B) Cartoon demonstrating the PKA pathway and the effects of modulation of specific parts on tubulogenesis demonstrates activation of the PKA pathway at different levels prevents tubulogenesis.
Paper: A Protein Kinase A and Wnt-dependent network regulating an intermediate stage in epithelial tubulogenesis during kidney development. Thomas F. Gallegos, et al. Dev Biol. ;364(1):11-21. PMC3310225, F5
Pathway figure: Protein Kinase A and Wnt-dependent network regulating an intermediate stage in epithelial tubulogenesis during kidney development
